Pathway figure: ES cell–based model describing the ontogeny of NSCs
Paper: Embryonic stem cells assume a primitive neural stem cell fate in the absence of extrinsic influences. Simon R. Smukler, et al. J Cell Biol. 2006 Jan 2;172(1):79-90. PMC2063536, F7
Text mining of the figure suggests these Homo sapiens genes: APAF1, LIF, FGF2
Text mining of the figure suggests these Mus musculus genes: Apaf1, Lif, Fgf2

Caption: ES cell–based model describing the ontogeny of NSCs. When placed in minimal conditions, free of inhibitory influences, ES cells will acquire a primitive NSC identity through a default mechanism. This transition is negatively regulated by TGFβ signaling. The nascent primitive NSC then undergoes a separate survival challenge in these minimal conditions, with apoptosis mediated primarily by the Apaf1–Cas9 pathway as well as contribution by the AIF apoptosis pathway. Survival can be promoted by NAC and cAMP, which mediate their effects largely through abrogation of the Apaf1–Cas9 pathway. In the presence of LIF, the primitive NSC remains in an undifferentiated, proliferative state and generates a primitive NS containing a subpopulation of more mature (FGF2 dependent) definitive NSCs. Upon dissociation of the primitive NS, the definitive NSCs will proliferate in an FGF2-dependent manner to generate an NS. In the presence of FGF2, this self-renewal passaging can be performed repeatedly. With the addition of serum, the NS can be differentiated to produce neurons, astrocytes, and oligodendrocytes.
